A KEGG ortholog group

Pathways:
  Lysosome (map04142)
  mTOR signaling pathway (map04150)

The ortholog described above: ragulator complex protein LAMTOR1
KEGG ortholog K20397
Symbol: LAMTOR1

Genes in model organisms:
  Homo sapiens (human): LAMTOR1
  Mus musculus (house mouse): Lamtor1
  Drosophila melanogaster (fruit fly): Lamtor1
  Rattus norvegicus (rat): Lamtor1l1, Lamtor1
  Danio rerio (zebrafish): lamtor1

Cross-references:
  GO: 0005085

References:
  Guillaumot P et al. Pdro, a protein associated with late endosomes and lysosomes and implicated in cellular cholesterol homeostasis. PLoS One 5:e10977 (2010) doi:10.1371/journal.pone.0010977
